Pathways of L-galactose and recycling of AsA and related gene expression levels during rapeseed seedlings growth under different photoperiods
Effect of Photoperiod on Ascorbic Acid Metabolism Regulation and Accumulation in Rapeseed (Brassica napus L.) Seedlings. Chao Wang, et al. Antioxidants (Basel). 2025 Feb;14(2). PMC11851679, F7

The pathways of L-galactose and recycling of AsA and related gene expression levels during rapeseed seedlings growth under different photoperiods. Values are shown as means ± SD (n = 3). The green arrows indicated the L-galactose pathway in the AsA synthesis route. The blue arrow indicated the recycling pathway in the AsA synthesis route

Candidate Homo sapiens genes, from OCR of the figure and alias matching: BGN, GPI, PGPEP1, MPI, PMM2, TMEM11, APEX1, ARSA, NT5C2, NAA50, GLUD1, UGDH, H6PD, CRYL1
